UDP-D-glucose:(R)-mandelonitrile beta-D-glucosyltransferase
KEGG reaction R10638

## Equation
Mandelonitrile + UDP-glucose <=> Prunasin + UDP

## Compounds
  UDP (C00015, C9H14N2O12P2)
  UDP-glucose (C00029, C15H24N2O17P2)
  Mandelonitrile (C00561, C8H7NO)
  Prunasin (C00844, C14H17NO6)

## Substrate-product pairs
  UDP / UDP-glucose (RC00005)
  Mandelonitrile / Prunasin (RC00397)

## Pathways
  Cyanoamino acid metabolism (map00460)
  Metabolic pathways (map01100)
  Biosynthesis of secondary metabolites (map01110)

## Enzymes
  (R)-mandelonitrile beta-glucosyltransferase (EC 2.4.1.354)

## Orthologs
  (R)-mandelonitrile beta-glucosyltransferase (UGT85A19, K22706)

## Cross-references
  RHEA: 55987
